Curated chemical-gene interactions, Comparative Toxicogenomics Database
Organism: Homo sapiens

The compound results in decreased activity of protein:
- CYP1A2 (PMID 15193955)

Interactions in context:
- the compound inhibits the reaction [Sodium Glutamate results in increased expression of APOE mRNA] (PMID 31981724)
- the compound inhibits the reaction [Sodium Glutamate results in increased expression of CREB1 mRNA] (PMID 31981724)
- the compound inhibits the reaction [Sodium Glutamate results in increased expression of CYP46A1 mRNA] (PMID 31981724)
- 3-cyano-N-(1,3-diphenyl-1H-pyrazol-5-yl)benzamide inhibits the reaction [the compound analog binds to GRM5 protein] (PMID 15608073)
- the compound inhibits the reaction [Sodium Glutamate results in increased expression of NR1H3 mRNA] (PMID 31981724)

Effects on cell and tissue processes:
- the compound inhibits the reaction [2-chloro-5-hydroxyphenylglycine inhibits the reaction [1-Methyl-4-phenylpyridinium results in increased cell death]], in Neurons, Cell Line, Tumor (PMID 18094921)

Compound: 6-methyl-2-(phenylethynyl)pyridine (MeSH C121465)
